MIB2 (MIB E3 ubiquitin protein ligase 2)
Homo sapiens, UbiBrowser, known E3 ligase substrates

E3 family: RING

Substrates (7):
- DLL1 (delta like canonical Notch ligand 1): Ubiquitinated by MIB (MIB1 or MIB2), leading to its endocytosis and subsequent degradation (By similarity)
- DLL3 (delta like canonical Notch ligand 3): Ubiquitinated by MIB (MIB1 or MIB2), leading to its endocytosis and subsequent degradation (By similarity)
- TBK1 (TANK binding kinase 1): PMID 21903422
- XDH (xanthine dehydrogenase): PMID 15824097
- CYLD (CYLD lysine 63 deubiquitinase): To dissect CYLD function we used a proteomics approach to identify CYLD interacting proteins and identified MIB2, an ubiquitin ligase enzyme involved in Notch signalling, as a protein which interacts with CYLD; PMID 25565632
- DLL4 (delta like canonical Notch ligand 4): Ubiquitinated by MIB (MIB1 or MIB2), leading to its endocytosis and subsequent degradation (By similarity)
- IKBKG (inhibitor of nuclear factor kappa B kinase regulatory subunit gamma): PMID 21896478
